MNXR176982: RXN-7673.c

Reaction: chlorophyllide b + (2E,6E,10E)-geranylgeranyl diphosphate = diphosphate + geranylgeranyl chlorophyll b
Mass and charge balanced.
Compounds:
- chlorophyllide b (MNXM1108545; chebi:38209), C35H32MgN4O6, charge 0, SMILES C=CC1=C2/C=C3\N=C(/C=C4/C(C)=C5C(=O)[C@H](C(=O)OC)C6=C5N4[Mg]N2C(=C1C)/C=C1\N=C6[C@@H](CCC(=O)O)[C@@H]1C)C(CC)=C3C=O
- (2E,6E,10E)-geranylgeranyl diphosphate (MNXM728266; chebi:58756), C20H33O7P2, charge -3, SMILES CC(C)=CCC/C(C)=C/CC/C(C)=C/CC/C(C)=C/COP(=O)([O-])OP(=O)([O-])[O-]
- diphosphate (MNXM11; chebi:33019), HO7P2, charge -3, SMILES [H]OP(=O)([O-])OP(=O)([O-])[O-]
- geranylgeranyl chlorophyll b (MNXM18048; metacycM:CPD-7013), C55H64MgN4O6, charge 0, SMILES C=CC1=C2C=C3C(C=O)=C(CC)C4=N3~[Mg]35N2C(=C1C)C=C1[C@@H](C)[C@H](CCC(=O)OC/C=C(\C)CC/C=C(\C)CC/C=C(\C)CCC=C(C)C)C(=N1~3)C1=C2C(=C(C)C(=C4)N25)C(=O)[C@@H]1C(=O)OC
EC numbers: 2.5.1.-

The same reaction in each source database:
- ModelSEED rxn24366 (RXN-7673.c): Geranylgeranyl diphosphate + Chlorophyllide b = PPi + geranylgeranyl-chlorophyll b
- ModelSEED rxn28349 (RXN-7673.d): Geranylgeranyl diphosphate + Chlorophyllide b = PPi + geranylgeranyl-chlorophyll b
